BMI1 (BMI1 polycomb ring finger oncogene)
Signalling relations curated in SPIKE. Organism: Homo sapiens.

Member of: PRC1 (complex); H2A ubiquitin ligase (complex)
Upstream: mir-128 inhibits (-) BMI1 [Godlewski 2008, PMID 19010882]
Upstream: MIR16-2 inhibits (-) BMI1 by mrna stability [Bhattacharya 2009, PMID 19903841]
Upstream: MIR15A inhibits (-) BMI1 by mrna stability [Bhattacharya 2009, PMID 19903841]
Upstream: MIR16-1 inhibits (-) BMI1 by mrna stability [Bhattacharya 2009, PMID 19903841]
Upstream: FOXM1 activates (+) BMI1 by transcription regulation [Li 2008, PMID 18408007]
Downstream: BMI1 activates (+) CDKN2A by transcription regulation [Liu 2009, PMID 19404261]
Downstream: BMI1 activates (+) the regulation of H2A by RNF2 by physical interaction, acting on RNF2 [Wei 2006, PMID 16751658]
Interacts with: RNF2 [PMID 16710298, 20068231]; RING1 (IP) [PMID 16189514]; PTN (IP) [PMID 16169070, 16713569]; CBX7 (IP) [PMID 17332741]; IMMT (Y2H) [PMID 16169070, 17145710]; KAT5 (Y2H) [PMID 16169070, 17145710]; UBE2I (Y2H) [PMID 19549727]; UBC (IP) [PMID 19233177]; E2F6 (IP) [PMID 11171983, 16189514]; PHC2 (IP) [PMID 16713569]; ZBTB16 (IP) [PMID 12408802, 16189514]; CBX4 (IP) [PMID 17332741]; CBX8 [PMID 17332741]; RIF1 (Y2H) [PMID 17145710]; LRIF1 (Y2H) [PMID 16169070]; CEP126 (Y2H) [PMID 16169070, 17145710]; KMT2A [PMID 12829790]